# SdpR regulon

Organism: Geobacillus kaustophilus HTA426
Source: RegPrecise 3
Regulator type: Transcription factor
Regulation mode: repressor
Size: 2 genes in 1 operons
Method: comparative genomics reconstruction; positions are relative to the first gene's start codon

Regulated operons:
- sdpR-sdpI. Site: ATTTAGATGTTTTTCTAAAC at -148 (score 5.4). Genes: sdpR (GK2134): Transcriptional regulator of SdpC resistance operon; sdpI (GK2133): Integral membrane SdpC antitoxin.

Biological process: Toxin-antitoxin system
Effector: SdpI, signal transduction protein
Regulator family: ArsR
Regulator locus tag: GK2134
Regulog: SdpR - Bacillales
